MNXR132560: reaction in the MetaNetX namespace

Reaction: LEEELKPL + LEEVLNL = LEEELKPLEEVLNL + H2O
Not balanced or not checked.
Compounds:
- LEEELKPL (MNXM168202; sabiorkM:29763)
- LEEVLNL (MNXM168204; sabiorkM:29762)
- LEEELKPLEEVLNL (MNXM168203; sabiorkM:29764)
- H2O (WATER; mnx:WATER), H2O, charge 0, SMILES [H]O[H]
EC numbers: 3.4.21

The same reaction in each source database:
- SABIO-RK 14032: H2O + LEEELKPLEEVLNL = LEEVLNL + LEEELKPL
